AMP biosynthesis via de novo pathway in Escherichia coli O45:K1 (strain S88 / ExPEC)

Class: Purine metabolism

Sub-pathway: AMP from IMP
Step 1 of 2: Adenylosuccinate synthetase, gene purA (ECS88_4763), UniProt B7MKY1, EC 6.3.4.4
  IMP + L-aspartate + GTP = N(6)-(1,2-dicarboxyethyl)-AMP + GDP + phosphate + 2 H(+) [RHEA:15753]
  Cofactors: Mg(2+)
  Location: Cytoplasm
  Evidence for the pathway: by sequence model
